One subsystem of iUMN146_1321, a genome-scale metabolic model of Escherichia coli UM146: 12 reactions and 14 genes.

1. Glucose 6-phosphate dehydrogenase, EC 1.1.1.363, 1.1.1.49
   D-Glucose 6-phosphate + NADP+ <-> 6-phospho-D-glucono-1,5-lactone + H+ + NADPH  (cytosol)
   Genes: UM146_07895

2. 6-phosphogluconolactonase, EC 3.1.1.31
   6-phospho-D-glucono-1,5-lactone + H2O -> 6-Phospho-D-gluconate + H+  (cytosol)
   Genes: UM146_13820

3. 6-phosphogluconate dehydratase, EC 4.2.1.12
   6-Phospho-D-gluconate -> 2-Dehydro-3-deoxy-D-gluconate 6-phosphate + H2O  (cytosol)
   Genes: UM146_07900

4. 2-dehydro-3-deoxy-phosphogluconate aldolase, EC 4.1.2.14, 4.1.2.55
   2-Dehydro-3-deoxy-D-gluconate 6-phosphate -> Glyceraldehyde 3-phosphate + Pyruvate  (cytosol)
   Genes: UM146_07905

5. Transaldolase, EC 2.2.1.2
   Glyceraldehyde 3-phosphate + Sedoheptulose 7-phosphate <-> D-Erythrose 4-phosphate + D-Fructose 6-phosphate  (cytosol)
   Genes: UM146_04355 or UM146_22815

6. Sedoheptulose 1,7-bisphosphate D-glyceraldehyde-3-phosphate-lyase, EC 4.1.2.13
   Sedoheptulose 1,7-bisphosphate <-> Dihydroxyacetone phosphate + D-Erythrose 4-phosphate  (cytosol)
   Genes: UM146_01920

7. Transketolase, EC 2.2.1.1
   D-Erythrose 4-phosphate + D-Xylulose 5-phosphate <-> D-Fructose 6-phosphate + Glyceraldehyde 3-phosphate  (cytosol)
   Genes: UM146_01840 or UM146_04350

8. Transketolase, EC 2.2.1.1
   Alpha-D-Ribose 5-phosphate + D-Xylulose 5-phosphate <-> Glyceraldehyde 3-phosphate + Sedoheptulose 7-phosphate  (cytosol)
   Genes: UM146_01840 or UM146_04350

9. Phosphofructokinase (s7p), EC 2.7.1.11
   ATP + Sedoheptulose 7-phosphate -> ADP + H+ + Sedoheptulose 1,7-bisphosphate  (cytosol)
   Genes: UM146_19810

10. Phosphogluconate dehydrogenase, EC 1.1.1.44, 1.1.1.351
   6-Phospho-D-gluconate + NADP+ -> CO2 + NADPH + D-Ribulose 5-phosphate  (cytosol)
   Genes: UM146_06650

11. Ribulose 5-phosphate 3-epimerase, EC 5.1.3.1
   D-Ribulose 5-phosphate <-> D-Xylulose 5-phosphate  (cytosol)
   Genes: UM146_16985

12. Ribose-5-phosphate isomerase, EC 5.3.1.6
   Alpha-D-Ribose 5-phosphate <-> D-Ribulose 5-phosphate  (cytosol)
   Genes: UM146_01960 or UM146_20685

Subsystem: Pentose Phosphate Pathway